Pathway figure: NKG2D/NKG2DL interaction activates NK cells
Paper: Role of NKG2D and its ligands in cancer immunotherapy. Huifang Liu, et al. Am J Cancer Res. 2019;9(10):2064-2078. PMC6834480, F2
Text mining of the figure suggests these Homo sapiens genes: GRB2, SYK, ZAP70

Caption: NKG2D/NKG2DL interaction activates NK cells. The activating receptor NKG2D can directly bind to a diverse family of ligand molecules expressed on the surface of tumor cells. In NK cells, NKG2D interacts with either DAP10 (both human and mouse) or DAP12 (mouse only) and induces cytotoxicity and IFN-γ production. DAP10/YXXM-mediated signaling regulates NK cell cytotoxicity via the Grb2 and PI3K pathway, while the NKG2D-DAP12 complex is involved in IFN-γ production through the Syk and ZAP70 pathway. NKG2D, Natural killer group 2, member D; NKG2DLs, NKG2D ligands. This figure was created using Adobe Illustrator.
